DUMP biosynthesis in Salmonella enteritidis PT4 (strain P125109)

Class: Pyrimidine metabolism

Sub-pathway: dUMP from dCTP (dUTP route)
Step 1 of 2: dCTP deaminase, gene dcd (SEN2117), UniProt B5R0B4, EC 3.5.4.13
  dCTP + H2O + H(+) = dUTP + NH4(+) [RHEA:22680]
  Evidence for the pathway: by sequence model
Step 2 of 2: Deoxyuridine 5'-triphosphate nucleotidohydrolase, gene dut (SEN3553), UniProt B5R5G4, EC 3.6.1.23
  dUTP + H2O = dUMP + diphosphate + H(+) [RHEA:10248]
  Cofactors: Mg(2+)
  Evidence for the pathway: by sequence model
